Gluconeogenesis in Gallus gallus (Chicken)

Class: Carbohydrate biosynthesis

Member: Phosphoenolpyruvate carboxykinase, cytosolic [GTP], gene PCK1, UniProt P05153, EC 4.1.1.32, 2.7.11.-
  oxaloacetate + GTP <=> phosphoenolpyruvate + GDP + CO2 [RHEA:10388]
  L-seryl-[protein] + GTP => O-phospho-L-seryl-[protein] + GDP + H(+) [RHEA:64020]
  Cofactors: Mn(2+)
  Regulation: Phosphoenolpyruvate carboxykinase activity is regulated by glucose levels (By similarity). Phosphorylation at Ser-90 reduces the binding affinity to oxaloacetate and converts the enzyme into an atypical protein kinase using GTP as donor (By similarity).
  Location: Cytoplasm
  Evidence for the pathway: by similarity
Member: Phosphoenolpyruvate carboxykinase [GTP], mitochondrial, gene PCK2, UniProt P21642, EC 4.1.1.32
  oxaloacetate + GTP => phosphoenolpyruvate + GDP + CO2 [RHEA:10388]
  Cofactors: Mn(2+)
  Location: Mitochondrion
  Function: Catalyzes the conversion of oxaloacetate (OAA) to phosphoenolpyruvate (PEP), the rate-limiting step in the metabolic pathway that produces glucose from lactate and other precursors derived from the citric acid cycle. Facilitates the recycling of lactate carbon in the liver (By similarity). Can play an active role in glyceroneogenesis and gluconeogenesis (By similarity).
  Evidence for the pathway: by similarity
Member: Triosephosphate isomerase, gene TPI1, UniProt P00940, EC 5.3.1.1, 4.2.3.3
  dihydroxyacetone phosphate = methylglyoxal + phosphate [RHEA:17937]
  D-glyceraldehyde 3-phosphate <=> dihydroxyacetone phosphate [RHEA:18585]
  Location: Cytoplasm
  Evidence for the pathway: by sequence model
